Staphylococcus aureus N315 (BioModels MODEL2007150001): Zeatin biosynthesis
Organism: Staphylococcus aureus
1 reaction and 1 gene.
The model assigns no subsystems; reactions are grouped by the KEGG pathway of their KEGG reaction, so a group may be only a fragment of its pathway.

- Isopentenyl diphosphate + tRNA <=> Diphosphate + tRNA containing 6-isopentenyladenosine in the cytosol. delta2-isopentenyl-diphosphate:tRNA isopentenyltransferase (EC 2.5.1.75), encoded by SA1144. KEGG R01122.